Reaction: GDP + O-4''-alpha-D-Mannosylqueuosine in tRNA(Asp) + H(+) = GDP-alpha-D-mannose + Queuosine in tRNA(Asp)
Mass and charge balanced.
Compounds:
- GDP (MNXM1103285; chebi:58189), C10H12N5O11P2, charge -3, SMILES NC1=NC2=C(N=CN2[C@@H]2O[C@H](COP(=O)([O-])OP(=O)([O-])[O-])[C@@H](O)[C@H]2O)C(=O)N1
- O-4''-alpha-D-Mannosylqueuosine in tRNA(Asp) (MNXM1560950; keggC:C22527), C33H50N5O27P3*2, charge 0, SMILES [*][C@@H]1O[C@H](COP(=O)(O)O[C@H]2[C@@H](O)[C@H](N3C=C(CN[C@H]4C=C[C@H](O[C@H]5O[C@H](CO)[C@@H](O)[C@H](O)[C@@H]5O)[C@@H]4O)C4=C3N=C(N)NC4=O)O[C@@H]2COP(=O)(O)O[C@H]2[C@@H](O)[C@H]([*])O[C@@H]2COP(=O)(O)O)[C@@H](O)[C@H]1O
- H(+) (MNXM1; mnx:PROTON), H, charge 1, SMILES [H+]
- GDP-alpha-D-mannose (MNXM1104188; chebi:57527), C16H23N5O16P2, charge -2, SMILES NC1=NC2=C(N=CN2[C@@H]2O[C@H](COP(=O)([O-])OP(=O)([O-])O[C@H]3O[C@H](CO)[C@@H](O)[C@H](O)[C@@H]3O)[C@@H](O)[C@H]2O)C(=O)N1
- Queuosine in tRNA(Asp) (MNXM729083; keggC:C02905), C27H40N5O22P3*2, charge 0, SMILES [*][C@@H]1O[C@H](COP(=O)(O)O[C@H]2[C@@H](O)[C@H](N3C=C(CN[C@H]4C=C[C@H](O)[C@@H]4O)C4=C3N=C(N)NC4=O)O[C@@H]2COP(=O)(O)O[C@H]2[C@@H](O)[C@H]([*])O[C@@H]2COP(=O)(O)O)[C@@H](O)[C@H]1O

The same reaction in each source database:
- KEGG: GDP-mannose + Queuosine in tRNA(Asp) <=> GDP + O-4''-alpha-D-Mannosylqueuosine in tRNA(Asp)

Names: GDP-alpha-D-mannose:queuosine in tRNA(Asp) O-4''-alpha-D-mannosyltransferase (configuration-retaining); tRNA-queuosine alpha-mannosyltransferase
EC numbers: 2.4.1.110 (tRNA-queuosine alpha-mannosyltransferase)
Source identifiers: KEGG R04082
MetaNetX MNXR148546
